Reaction: diphosphate + (+)-(E)-beta-caryophyllene = (2E,6E)-farnesyl diphosphate
Mass and charge balanced.

The same reaction in each source database:
- KEGG: trans,trans-Farnesyl diphosphate <=> (+)-beta-Caryophyllene + Diphosphate
- MetaCyc: (2E,6E)-farnesyl diphosphate => (+)-beta-caryophyllene + diphosphate
- Rhea: (2E,6E)-farnesyl diphosphate = (+)-(E)-beta-caryophyllene + diphosphate
- ModelSEED: Farnesyldiphosphate = PPi + H+ + (+)-beta-Caryophyllene

Names: (2E,6E)-farnesyl-diphosphate diphosphate-lyase [cyclizing, (+)-beta-caryophyllene-forming]; (+)-beta-caryophyllene synthase; (2Z,6E)-farnesyl-diphosphate diphosphate-lyase [cyclizing, (+)-beta-caryophyllene-forming]; GcoA; R09889
EC numbers: 4.2.3.89 ((+)-beta-caryophyllene synthase)
Source identifiers: KEGG R09889, MetaCyc RXN-12774, Rhea 31815, ModelSEED rxn16727
MetaNetX MNXR113287
